An enzyme class
Reactions measured:
- UDP-L-arabinose <-> UDPxylose
- UDP-L-arabinose <-> UDP-D-xylose

EC 5.1.3.5, UDP-arabinose 4-epimerase (SABIO-RK enzyme)
Other names: UDP-L-arabinose 4-epimerase; uridine diphosphoarabinose epimerase; UDP arabinose epimerase; uridine 5'-diphosphate-D-xylose 4-epimerase; UDP-D-xylose 4-epimerase
Class: Isomerases > Racemases and epimerases > Acting on carbohydrates and derivatives